A drug

Properties
- Formula: C6430H9888N1696O2028S48
- Exact mass: 144846.9337
- Mol weight: 144936.66
- Type: Peptide Monoclonal antibody
- Sequence: (A chain) XVQLVQSGAE VKKPGASVKV SCKASGHIFS NYWIQWVRQA PGQGLEWMGE ILPGSGHTEY TENFKDRVTM TRDTSTSTVY MELSSLRSED TAVYYCARYF FGSSPNWYFD VWGQGTLVTV SSASTKGPSV FPLAPCSRST SESTAALGCL VKDYFPEPVT VSWNSGALTS GVHTFPAVLQ SSGLYSLSSV VTVPSSNFGT QTYTCNVDHK PSNTKVDKTV ERKCCVECPP CPAPPVAGPS VFLFPPKPKD TLMISRTPEV TCVVVDVSQE DPEVQFNWYV DGVEVHNAKT KPREEQFNST YRVVSVLTVL HQDWLNGKEY KCKVSNKGLP SSIEKTISKA KGQPREPQVY TLPPSQEEMT KNQVSLTCLV KGFYPSDIAV EWESNGQPEN NYKTTPPVLD SDGSFFLYSR LTVDKSRWQE GNVFSCSVLH EALHSHYTQK SLSLSLG (B chain) XVQLVQSGAE VKKPGASVKV SCKASGHIFS NYWIQWVRQA PGQGLEWMGE ILPGSGHTEY TENFKDRVTM TRDTSTSTVY MELSSLRSED TAVYYCARYF FGSSPNWYFD VWGQGTLVTV SSASTKGPSV FPLAPCSRST SESTAALGCL VKDYFPEPVT VSWNSGALTS GVHTFPAVLQ SSGLYSLSSV VTVPSSNFGT QTYTCNVDHK PSNTKVDKTV ERKCCVECPP CPAPPVAGPS VFLFPPKPKD TLMISRTPEV TCVVVDVSQE DPEVQFNWYV DGVEVHNAKT KPREEQFNST YRVVSVLTVL HQDWLNGKEY KCKVSNKGLP SSIEKTISKA KGQPREPQVY TLPPSQEEMT KNQVSLTCLV KGFYPSDIAV EWESNGQPEN NYKTTPPVLD SDGSFFLYSR LTVDKSRWQE GNVFSCSVLH EALHSHYTQK SLSLSLG (C chain) DIQMTQSPSS LSASVGDRVT ITCGASENIY GALNWYQQKP GKAPKLLIYG ATNLADGVPS RFSGSGSGTD FTLTISSLQP EDFATYYCQN VLNTPLTFGQ GTKVEIKRTV AAPSVFIFPP SDEQLKSGTA SVVCLLNNFY PREAKVQWKV DNALQSGNSQ ESVTEQDSKD STYSLSSTLT LSKADYEKHK VYACEVTHQG LSSPVTKSFN RGEC (D chain) DIQMTQSPSS LSASVGDRVT ITCGASENIY GALNWYQQKP GKAPKLLIYG ATNLADGVPS RFSGSGSGTD FTLTISSLQP EDFATYYCQN VLNTPLTFGQ GTKVEIKRTV AAPSVFIFPP SDEQLKSGTA SVVCLLNNFY PREAKVQWKV DNALQSGNSQ ESVTEQDSKD STYSLSSTLT LSKADYEKHK VYACEVTHQG LSSPVTKSFN RGEC (Disulfide bridge: A22-A96, A136-C214, A149^A205, A224-B224, A225-B225, A228-B228, A231-B231, A262-A322, A368-A426, B22-B96, B136-D214, B149-B205, B262-B322, B368-B426, C23-C88, C134-C194, D23-D88, D134-D194)

Efficacy
- Immunomodulator, Anti-complement C5 antibody

Diseases
- Paroxysmal nocturnal hemoglobinuria
- Atypical hemolytic uremic syndrome

Targets
- C5

Pathways of the targets
- Complement and coagulation cascades (hsa04610)

Networks
- Complement cascade (nt06513)

This drug is Ravulizumab (USAN/INN).
KEGG drug D11054
Also called: Ravulizumab (genetical recombination) (JAN); Ultomiris (TN)

Classification
- Anatomical Therapeutic Chemical (ATC) classification > L ANTINEOPLASTIC AND IMMUNOMODULATING AGENTS > L04 IMMUNOSUPPRESSANTS > L04A IMMUNOSUPPRESSANTS > L04AJ Complement inhibitors > L04AJ02 Ravulizumab
- USP drug classification > Immunological Agents > Immunological Agents, Other > Complement Inhibitors > Ravulizumab
- Therapeutic category of drugs in Japan > 6  Agents against pathologic organisms and parasites > 63  Biological preparations > 639  Miscellaneous > 6399  Others
- Target-based classification of drugs > Peptidases and inhibitors > Peptidase inhibitors > alpha2M family > C5
- New drug approvals in the USA [br08319.html] > New molecular entities and new therapeutic biological products
- New drug approvals in Europe [br08329.html] > European public assessment reports (EPAR) authorised medicine
- New drug approvals in Japan [br08318.html] > Drugs with new active ingredients
- New drug approvals in the USA, Europe and Japan [br08328.html] > Approval dates by FDA, EMA and PMDA
- Pharmacogenomic biomarkers [br08341.html] > Somatic variations in targeted cancer therapies

Comment
- Treatment of paroxysmal nocturnal hemoglobinuria (PNH), atypical hemolytic uremic syndrome (aHUS)
- Therapeutic category: 6399
- ATC code: L04AJ02
- Product: D11054<JP/US>

Cross-references
- CAS: 1803171-55-2
- PubChem: 363669767
